F-box and leucine-rich repeat protein 8
KEGG ortholog K10274
Symbol: FBXL8

Functional classification:
  KEGG Orthology (KO) > Brite Hierarchies > Protein families: genetic information processing > Ubiquitin system
  Ubiquitin system > Ubiquitin ligases (E3) > Multi subunit Ring-finger type E3 > SCF complex > Target recognizing subunit (F-box)

Genes in model organisms:
  Homo sapiens (human): FBXL8
  Mus musculus (house mouse): Fbxl8
  Rattus norvegicus (rat): Fbxl8
  Danio rerio (zebrafish): fbxl8

References:
  Jin J et al. Systematic analysis and nomenclature of mammalian F-box proteins. Genes Dev 18:2573-80 (2004) doi:10.1101/gad.1255304
